Coenzyme A biosynthesis in Solibacter usitatus (strain Ellin6076)

Class: Cofactor biosynthesis

Sub-pathway: CoA from (R)-pantothenate
Step 1 of 5: Type III pantothenate kinase, gene coaX (Acid_7558), UniProt Q01PF4, EC 2.7.1.33
  (R)-pantothenate + ATP = (R)-4'-phosphopantothenate + ADP + H(+) [RHEA:16373]
  Cofactors: NH4(+), K(+)
  Location: Cytoplasm
  Evidence for the pathway: by sequence model
